Curated chemical-gene interactions, Comparative Toxicogenomics Database
Organism: Mus musculus

The compound binds to protein:
- Cnr2 (PMID 10688601)

Interactions in context:
- the compound inhibits the reaction [APP protein modified form results in increased expression of NOS2 mRNA] (PMID 26819091)
- the compound binds to and results in increased activity of CNR2 protein (PMID 27194477)

Effects on cell and tissue processes:
- [the compound binds to and results in increased activity of CNR2 protein] inhibits the reaction [Colforsin results in increased activation of adenylate cyclase activity], in HEK293 Cells (PMID 27194477)
- [the compound binds to and results in increased activity of CNR2 protein] inhibits the reaction [[Colforsin results in increased activation of adenylate cyclase activity] which results in increased abundance of Cyclic AMP], in HEK293 Cells (PMID 27194477)
- [the compound binds to and results in increased activity of CNR2 protein] which results in increased adenylate cyclase-inhibiting G protein-coupled acetylcholine receptor signaling pathway, in HEK293 Cells (PMID 27194477)
- iodopravadoline inhibits the reaction [the compound inhibits the reaction [LEPR protein affects behavioral response to pain]] (PMID 29143802)
- [the compound co-treated with sulforaphane] inhibits the reaction [LEPR protein affects behavioral response to pain] (PMID 29143802)
- the compound inhibits the reaction [LEPR protein affects behavioral response to pain] (PMID 29143802)
- the compound promotes the reaction [cobaltiprotoporphyrin inhibits the reaction [LEPR protein affects behavioral response to pain]] (PMID 29143802)
- the compound inhibits the reaction [APP protein modified form results in increased positive regulation of microglial cell activation], in Microglia, Cell Line (PMID 26819091)
- the compound inhibits the reaction [[CSF1 protein co-treated with TNFSF11 protein] results in increased positive regulation of osteoclast differentiation], in Bone Marrow, Macrophages, Cells, Cultured (PMID 29906493)

Compound: JHW 015 (MeSH C402944)
